AKAP9: pathway-derived functional interactions
Reactome functional interaction network. Organism: Homo sapiens.

- AKAP9 acts on [catalysis] RAB8A.
- AKAP9 is acted on by [activation] SEPTIN2.
- AKAP9 is acted on by [catalysis, same complex, shared input] PLK1.
- AKAP9 is functionally linked, without direction, to [same complex, shared input] AHI1, AJUBA, B9D1, B9D2, BORA, C2CD3, CC2D2A, CEP164, CEP83, CEP89, FBF1, HMMR, MAP2K1, MAP2K2, MAPK1, MAPK3, MARK3, MARK4, MKS1, MZT1, MZT2A, MZT2B, NEDD1, NME7, NPHP1, NPHP4, NUMA1, RAB11A, RAB3IP, RPGRIP1L, SCLT1, TCTN1, TCTN2, TCTN3, TMEM216, TMEM67, TPX2, TTBK2, TUBG1, TUBG2, TUBGCP2, TUBGCP3, TUBGCP4, TUBGCP5, TUBGCP6.
- AKAP9 is functionally linked, without direction, to [same complex] ACTR1A, ALMS1, AURKA, CCP110, CDK1, CDK5RAP2, CEP131, CEP135, CEP152, CEP162, CEP192, CEP250, CEP290, CEP41, CEP43, CEP57, CEP63, CEP70, CEP72, CEP76, CEP78, CEP97, CETN2, CKAP5, CLASP1, CNTRL, CPAP, CSNK1D, CSNK1E, DCTN1, DCTN2, DCTN3, DYNC1H1, DYNC1I2, DYNLL1, HAUS1, HAUS2, HAUS3, HAUS4, HAUS5, HAUS6, HAUS7, HAUS8, HSP90AA1, IQCB1, KCNE1, KCNE2, KCNQ1, KIF24, MAPRE1, NDE1, NEK2, NINL, ODF2, OFD1, PAFAH1B1, PCM1, PCNT, PLK4, PPP2R1A, PRKACA, PRKAR2B, SDCCAG8, SFI1, SSNA1, TUBA1A, TUBA4A, TUBB, TUBB4A, TUBB4B, YWHAE, YWHAG.
- AKAP9 is inhibited by (-) [inhibition, same complex, shared input] KSR1.
- AKAP9 is inhibited by (-) [inhibition, shared input] BRAF.
- AKAP9 is inhibited by (-) [inhibition] HRAS, KRAS, NRAS, PEBP1, RAF1, YWHAB.